# [14C]metformin
Type: synthetic organic

Targets:
1. MATE2 [SLC47A2] (human; PMID 17509534)
2. Multidrug and toxin extrusion [SLC47A1] (non-selective; human; PMID 17509534, 16850272)